Metabolic differences between M1 and M2 macrophages
Tissue macrophages: origin, heterogenity, biological functions, diseases and therapeutic targets. Fan Guan, et al. Signal Transduct Target Ther. 2025;10(NA). PMC11889221, F4

Metabolic differences between M1 and M2 macrophages. In the tumor microenvironment, the metabolic differences between M1 and M2 macrophages are closely linked to the onset and progression of cancer. Typically, both M1 macrophages and cancer cells primarily undergo glycolysis, leading to metabolic competition. As the malignancy of the tumor progresses, M1 macrophages in the tumor microenvironment are gradually reprogrammed into M2 macrophages, shifting their metabolism to oxidative phosphorylation. Furthermore, the exchange of metabolic products between M2 macrophages and cancer cells further promotes the manifestation of the tumor’s biological characteristics. This process highlights the complexity of the tumor microenvironment and underscores the crucial role of macrophages in tumor development. ppp pentose phosphate pathway, NADPH nicotinamide adenine dinucleotide phosphate (reduced form), HIF-1α hypoxia-inducible factor-1 alpha, OXPHOS oxidative phosphorylation, GLUT1 glucose transporter type 1, MCT4 monocarboxylate transporter 4, MCT1 monocarboxylate transporter 1, SLC1A5 solute carrier family 1 member 5, IL-4 interleukin-4, IL-13 interleukin-13, TGF-β transforming growth factor-beta, FAO fatty acid oxidation, 25HC 25-hydroxycholesterol, AMPKα AMP-activated protein kinase alpha, MAO-A monoamine oxidase A, ROS reactive oxygen species, MAT2A methionine adenosyltransferase 2A

Text mining of the figure suggests these Homo sapiens genes: SLC1A5, GLUL, MAT2A, TAM
